A KEGG ortholog group

[Diseases]
* Amelogenesis imperfecta (H00615)

[Functional classification]
* KEGG Orthology (KO) > Brite Hierarchies > Protein families: genetic information processing > Membrane trafficking
* Membrane trafficking > Endoplasmic reticulum (ER) - Golgi transport > Others > Others

Name of this ortholog: pseudokinase FAM20A
KEGG ortholog K21957
Symbol: FAM20A

[Genes in model organisms]
* Homo sapiens (human): FAM20A
* Mus musculus (house mouse): Fam20a
* Rattus norvegicus (rat): Fam20a
* Danio rerio (zebrafish): fam20a

[References]
* Cui J et al. A secretory kinase complex regulates extracellular protein phosphorylation. Elife 4:e06120 (2015) doi:10.7554/eLife.06120
